# LldR - Micrococcineae

Organism: Micrococcineae
Source: RegPrecise 3
Regulator type: Transcription factor
Genomes: Brevibacterium linens BL2 (7 genes); Renibacterium salmoninarum ATCC 33209 (2 genes); Arthrobacter aurescens TC1 (2 genes); Arthrobacter sp. FB24 (2 genes); Kocuria rhizophila DC2201 (5 genes); Brachybacterium faecium DSM 4810 (2 genes); Jonesia denitrificans DSM 20603 (1 genes)
Most common sites: TGTGGTCTAACCACA, TGTGGTTGGACCACA, TGTGGTCCAACCACA, TGTGGTTAGACCACA, AGTGGTCTGACCACA, TTCGGTCTGCCCAGA

Regulated gene orthologs, most conserved first:
- lldR (Lactate-responsive regulator LldR in Actinobacteria, GntR family): 7 of 7 genomes (BlinB01001218, RSal33209_2721, AAur_3323, Arth_3342, KRH_04340, Bfae_12010, Jden_0453)
- lldD (L-lactate dehydrogenase (EC 1.1.2.3)): 5 of 7 genomes (BlinB01001149, RSal33209_2722, AAur_3324, Arth_3343, Bfae_12000)
- lldE (L-lactate dehydrogenase, Fe-S oxidoreductase subunit LldE): 2 of 7 genomes (BlinB01001219, KRH_04360)
- lldF (L-lactate dehydrogenase, Iron-sulfur cluster-binding subunit LldF): 2 of 7 genomes (BlinB01001220, KRH_04370)
- lldG (L-lactate dehydrogenase, subunit LldG): 2 of 7 genomes (BlinB01001221, KRH_04380)
- lldP (L-lactate permease): 1 of 7 genomes (BlinB01001150)
- lldP2 (L-lactate permease): 1 of 7 genomes (KRH_04350)

Biological process: Lactate utilization
Effector: L-lactate
Regulator family: GntR/Others
